MNXR177878: inositol phosphoceramide synthase

Reaction: an inositol phosphate (MNXM57445) + Alpha-hydroxyphytoceramides (MNXM726459) = IPC (MNXM738383)
Not balanced or not checked.
Compounds:
- an inositol phosphate (MNXM57445; metacycM:Inositol-Phosphates), C6H11O9P, charge -2, SMILES O=P([O-])([O-])OC1C(O)C(O)C(O)C(O)C1O
- Alpha-hydroxyphytoceramides (MNXM726459; seedM:cpd22362), C20H39NO5*2, charge 0, SMILES [*]CCCCCCCCCCCCCC[C@@H](O)[C@@H](O)[C@H](CO)NC(=O)[C@H]([*])O
- IPC (MNXM738383; seedM:cpd27295), C47H91NO13P*2, charge -1, SMILES [*]CCCCCCCCCCCCCCCCCCCCC[C@H](O)C(=O)N[C@@H](COP(=O)([O-])O[C@@H]1[C@H](O)[C@H](O)[C@@H](O)[C@H](O)[C@H]1O)[C@H](O)[C@H](O)CCCCCCCCCCCCCC[*]
EC numbers: 2.4.1.-

The same reaction in each source database:
- ModelSEED rxn26748 (inositol phosphoceramide synthase; RXN3O-581.c; phophatidylinositol ceramide phosphoinositol transferase): Alpha-hydroxyphytoceramides + Inositol-Phosphates = IPC
